1-hexadecanoyl-3-(9Z)-octadecenoyl-sn-glycerol (cpd40643) in ModelSEED biochemistry

formula C37H70O5, charge 0; SMILES CCCCCCCC/C=C\CCCCCCCC(=O)OC[C@H](O)COC(=O)CCCCCCCCCCCCCCC; InChIKey NBBXPULYBQASLG-QEJMHMKOSA-N

Synonyms: (2R)-2-hydroxy-3-(hexadecanoyloxy)propyl (9Z)-octadec-9-enoate; 1-Hexadecanoyl-3-(9Z-octadecenoyl)-sn-glycerol; DAG(16:0/0:0/18:1); DAG(34:1); DG(16:0/0:0/18:1); DG(16:0/0:0/18:1omega9); DG(34:1); DG[16:0/0:0/18:1(omega-9)]

ChEBI 75868

Formed in:
- H2O + 1-hexadecanoyl-2,3-di-(9Z)-octadecenoyl-sn-glycerol => H+ + Oleate + 1-hexadecanoyl-3-(9Z)-octadecenoyl-sn-glycerol (rxn50846)
- 1,2-(9Z-octadecenoyl)-sn-glycero-3-phosphocholine + 1-hexadecanoyl-sn-glycerol <=> 1-hexadecanoyl-3-(9Z)-octadecenoyl-sn-glycerol + (9Z-octadecenoyl)-sn-glycero-3-phosphocholine (rxn50862)